WNT signaling in stem cell differentiation and tumor formation
WNT signaling in stem cell differentiation and tumor formation. Hong Ouyang, et al. J Clin Invest. 2013 Apr 1;123(4):1422-1424. PMC3613938, Figure 1

SOX2 and NESTIN act as direct targets of fTCF7 in vitro. Blocking the pathway by deleting TCF7 or treating cells with the WNT inhibitor DKK1 could reduce tumorigenicity and improve therapeutic efficiency. ΔNTCF7, naturally truncated form of TCF7.

Automatic matches of the figure's words to Homo sapiens gene names (unchecked): KNTC1, SOX2, CTNNB1
